MNXR144663: mannose-(inositol-P)2-ceramide synthase (ceramide-3, 24C), yeast specific

Reaction: mannose-(inositol-P)2-ceramide, ceramide-3 (24C), yeast-specific (MNXM12206) + 1,2-Diacylglycerol, yeast-specific (MNXM90149) = 1-Phosphatidyl-myo-inositol (MNXM730340) + mannose-inositol phosphorylceramide, ceramide-3 (24C), yeast-specific (MNXM8862)
Not balanced or not checked.

The same reaction in each source database:
- ModelSEED rxn09589 (mannose-(inositol-P)2-ceramide synthase (ceramide-3, 24C), yeast specific; MIP2CS324_SC): 0.01 1-Phosphatidyl-myo-inositol + 0.01 mannose-inositol phosphorylceramide, ceramide-3 (24C), yeast-specific = 0.01 1,2-Diacylglycerol, yeast-specific + 0.01 mannose-(inositol-P)2-ceramide, ceramide-3 (24C), yeast-specific
